Ortholog: UAP56-interacting factor
KEGG ortholog K28772
Symbol: FYTTD1, UIF

## Genes in model organisms
- Homo sapiens (human): FYTTD1
- Rattus norvegicus (rat): Fyttd1
